Organism: Homo sapiens
Source: DIANA-TarBase

Experimentally supported targets (116):
ADAM22 AFF4 ALDH9A1 ATP13A3 ATP2B4 BCOR CHD9 CHSY1 CLDN12 CLDN7 CLPX CTNND1 CTSC CXCL8 CYTH3 DGCR2 DIAPH2 DRAM1 DYRK4 EIF3J ELMO2 EPS8 EXOC6B FASTKD5 FBXW11
FGD6 FNDC3B FRMD6 GAS1 GFPT1 GRB10 GTPBP10 H2BC4 H2BC5 H2BC7 H2BC8 HAS2 HGS HNRNPA0 HNRNPF HSP90AA1 HSPA9 HSPH1 ICE1 INTS1 IPO9 KLHL8 LDLR LNPK LRIG1
LRRC8B LRRFIP1 MAPK6 MARCHF7 MAST4 MBOAT2 MCL1 MEF2D MIER3 MT2A MTA2 MYH9 NCOA1 NDUFA10 NID1 NPTN NTN1 NUP160 OTUD1 PANK1 PCP4 PDCD4 PFN2 PID1 PIGA
PITPNB PLPP3 PLS3 POU2F2 PPFIBP1 PRKRA PSME4 RAC1 RANBP17 RASSF8 RB1CC1 ROBO1 S100A6 SCAF11 SEC11C SEMA4C SERPINE2 SIN3A SNX9 SPINT2 STT3A TCAF2 THBS1 THBS2 TMEM181
TMEM245 TNFAIP8 TNFRSF10B TRAPPC8 TRIM2 USP11 USP12 VPS13D WBP11 WIPI1 WNT5A XPO6 ZNF264 ZNF281 ZNF367 ZNF644

microRNA: hsa-miR-493-5p
